P4HB (Homo sapiens): relations recorded in Recon X
Pathway Commons derived these pairs by rule from the database's reactions. Any PMIDs belong to those reactions, and may not test the pair.

P4HB controls consumption of 2-oxoglutarate(2-) [PMID 2543975, 3034602, 12714038]; L-proline [PMID 2543975, 3034602, 12714038].
P4HB controls production of succinate(2-) [PMID 2543975, 3034602, 12714038]; trans-4-hydroxy-L-proline [PMID 2543975, 3034602, 12714038].
P4HB is in a complex with P4HA1 [PMID 7753822]; P4HA2.